Organism: Corynebacterium aurimucosum (strain ATCC 700975 / DSM 44827 / CIP 107346 / CN-1) (Corynebacterium nigricans)

Member: Phosphatidylglycerol--prolipoprotein diacylglyceryl transferase, gene lgt (cauri_1613), UniProt C3PHA2, EC 2.5.1.145
  L-cysteinyl-[prolipoprotein] + a 1,2-diacyl-sn-glycero-3-phospho-(1'-sn-glycerol) = an S-1,2-diacyl-sn-glyceryl-L-cysteinyl-[prolipoprotein] + sn-glycerol 1-phosphate + H(+) [RHEA:56712]
  Location: Cell membrane; Multi-pass membrane protein
  Function: Catalyzes the transfer of the diacylglyceryl group from phosphatidylglycerol to the sulfhydryl group of the N-terminal cysteine of a prolipoprotein, the first step in the formation of mature lipoproteins.
  Evidence for the pathway: by sequence model

Pathway: lipoprotein biosynthesis (diacylglyceryl transfer) (protein modification) in Corynebacterium aurimucosum (strain ATCC 700975 / DSM 44827 / CIP 107346 / CN-1) (Corynebacterium nigricans).
